Reaction: Succinyl-Ala-Ala-Pro-Glu + 4-nitroaniline = Succinyl-Ala-Ala-Pro-Glu-p-nitroanilide + H2O
Not balanced or not checked.
Compounds:
- Succinyl-Ala-Ala-Pro-Glu (MNXM169139; sabiorkM:25179)
- 4-nitroaniline (MNXM2087; chebi:17064), C6H6N2O2, charge 0, SMILES NC1=CC=C([N+](=O)[O-])C=C1
- Succinyl-Ala-Ala-Pro-Glu-p-nitroanilide (MNXM169140; sabiorkM:25200)
- H2O (WATER; mnx:WATER), H2O, charge 0, SMILES [H]O[H]

The same reaction in each source database:
- SABIO-RK: H2O + Succinyl-Ala-Ala-Pro-Glu-p-nitroanilide = 4-Nitroaniline + Succinyl-Ala-Ala-Pro-Glu

Names: glutamyl endopeptidase
EC numbers: 3.4.21.19 (glutamyl endopeptidase)
Source identifiers: SABIO-RK 10373
MetaNetX MNXR129660
